Equation: L-lysyl(36)-[histone H3] + 2 S-adenosyl-L-methionine = N(6),N(6)-dimethyl-L-lysyl(36)-[histone H3] + 2 S-adenosyl-L-homocysteine + 2 H(+)
Left side:
- L-lysyl(36)-[histone H3]: GENERIC:9785; reactive part L-lysine residue (CHEBI:29969, position 36)
- 2 x S-adenosyl-L-methionine [S-adenosyl-L-methionine zwitterion]: CHEBI:59789; formula C15H23N6O5S, charge 1; SMILES C[S+](CC[C@H]([NH3+])C(=O)[O-])C[C@H]1O[C@@H](n2cnc3c(N)ncnc32)[C@H](O)[C@@H]1O
Right side:
- N(6),N(6)-dimethyl-L-lysyl(36)-[histone H3]: GENERIC:9787; reactive part N(6),N(6)-dimethyl-L-lysine residue (CHEBI:61976, position 36)
- 2 x S-adenosyl-L-homocysteine [S-adenosyl-L-homocysteine zwitterion]: CHEBI:57856; formula C14H20N6O5S, charge 0; SMILES Nc1ncnc2c1ncn2[C@@H]1O[C@H](CSCC[C@H]([NH3+])C(=O)[O-])[C@@H](O)[C@H]1O
- 2 x H(+) [hydron]: CHEBI:15378; formula H, charge 1; SMILES [H+]
Reaction SMILES (left to right): *N[C@@H](CCCC[NH3+])C(*)=O.C[S+](CC[C@H]([NH3+])C(=O)[O-])C[C@H]1O[C@@H](N2C=NC3=C2N=CN=C3N)[C@H](O)[C@@H]1O.C[S+](CC[C@H]([NH3+])C(=O)[O-])C[C@H]1O[C@@H](N2C=NC3=C2N=CN=C3N)[C@H](O)[C@@H]1O>>*N[C@@H](CCCC[NH+](C)C)C(*)=O.NC1=NC=NC2=C1N=CN2[C@@H]1O[C@H](CSCC[C@H]([NH3+])C(=O)[O-])[C@@H](O)[C@H]1O.NC1=NC=NC2=C1N=CN2[C@@H]1O[C@H](CSCC[C@H]([NH3+])C(=O)[O-])[C@@H](O)[C@H]1O.[H+].[H+]
Status: approved, chemically balanced.

Enzymes curated in Swiss-Prot (13 proteins, 8 organisms):
- Caenorhabditis elegans: set-18 (Q8I4F7; experimental; PMID:29514099); mes-4 (Q9NH52; experimental; PMID:16968818)
- Homo sapiens (Human): NSD2 (O96028; experimental; PMID:19808676, PMID:22099308, PMID:27571355, PMID:29728617); SETMAR (Q53H47; experimental; PMID:16332963); NSD1 (Q96L73; experimental; PMID:21196496)
- Metarhizium robertsii (strain ARSEF 23 / ATCC MYA-3075) (Metarhizium anisopliae (strain ARSEF 23)): ASH1 (E9FAN1; experimental; PMID:36649415)
- Mus musculus (Mouse): Nsd1 (O88491; physiological direction left-to-right; experimental; PMID:12805229, PMID:31485078); Setmar (Q80UJ9; by similarity); Nsd2 (Q8BVE8; experimental; PMID:19483677, PMID:31636135, PMID:32862441)
- Arabidopsis thaliana (Mouse-ear cress): ATXR7 (F4K1J4; curator inference; PMID:19726574)
- Bos taurus (Bovine): SETMAR (Q0VD24; by similarity)
- Drosophila melanogaster (Fruit fly): NSD (Q8MT36)
- Rattus norvegicus (Rat): Setmar (Q5I0M0; by similarity)

Literature: PMID:21187428, PMID:22099308, PMID:21196496, PMID:22266761

Enzyme classification: EC 2.1.1.357, [histone H3]-lysine(36) N-dimethyltransferase
Gene Ontology function: GO:0140954 histone H3K36 dimethyltransferase activity
Cross-references: MetaCyc RXN-20652
Comment: Multi-step reaction: RHEA:60312 and RHEA:60316
Rhea entry RHEA:60308.
